Reactions with no subsystem in an organism that the file does not name
Subsystem of OptFlux repository model iSR432, a genome-scale metabolic model of an organism that the file does not name. It holds 83 reactions.

- 3-Methyl-2-oxobutanoate + Coenzyme A + Nicotinamide adenine dinucleotide → CO2 + Isobutyryl-CoA + Nicotinamide adenine dinucleotide - reduced in the cytosol. 2 oxoisovalerate dehydrogenase acylating 3 methyl 2 oxobutanoate (EC 1.2.4.4), no gene assigned.
- 20 H+ + Isobutyryl-CoA + 7 Malonyl CoA C24H33N7O19P3S + 14 Nicotinamide adenine dinucleotide phosphate - reduced → 7 CO2 + 8 Coenzyme A + ocdcaiso + 6 H2O + 14 Nicotinamide adenine dinucleotide phosphate in the cytosol. b ketoacyl synthetase Iso C180 (EC 2.3.1.41), no gene assigned.
- ATP C10H12N5O13P3 + Coenzyme A + ocdcaiso ⇌ AMP C10H12N5O7P + Diphosphate + strcoaiso in the cytosol. fatty acid CoA ligase Iso C180 (EC 6.2.1.3), no gene assigned.
- Glycerol 3-phosphate + 0.051 Decanoyl-CoA (n-C10:0CoA) + 0.022 trdacoa + 0.023 Iso C140 CoA C35H58N7O17P3S1 + 0.0092 Tetradecanoyl-CoA (n-C14:0CoA) + 0.022 ttdcecoa + 0.323 Iso C160 CoA C37H62N7O17P3S1 + 0.2293 Palmitoyl-CoA (n-C16:0CoA) + 0.1334 Anteiso C170 CoA C38H64N7O17P3S1 + 0.1255 Hexadecenoyl-CoA (n-C16:1CoA) + 0.0479 strcoaiso + 0.0137 Stearyl CoA n C180CoA C39H66N7O17P3S → 1ag3p_CT + Coenzyme A in the cytosol. glycerol 3 phosphate O acyltransferase, no gene assigned.
- 1ag3p_CT + 0.051 Decanoyl-CoA (n-C10:0CoA) + 0.022 trdacoa + 0.023 Iso C140 CoA C35H58N7O17P3S1 + 0.0092 Tetradecanoyl-CoA (n-C14:0CoA) + 0.022 ttdcecoa + 0.323 Iso C160 CoA C37H62N7O17P3S1 + 0.2293 Palmitoyl-CoA (n-C16:0CoA) + 0.1334 Anteiso C170 CoA C38H64N7O17P3S1 + 0.1255 Hexadecenoyl-CoA (n-C16:1CoA) + 0.0479 strcoaiso + 0.0137 Stearyl CoA n C180CoA C39H66N7O17P3S → 12dag3p_CT + Coenzyme A in the cytosol. 1 acylglycerol 3 phosphate O acyltransferase (EC 2.3.1.51), no gene assigned.
- 12dag3p_CT + H2O → 12dgr_CT + Phosphate in the cytosol. phosphatidic acid phosphatase (EC 3.1.3.4), no gene assigned.
- 12dgr_CT + 2 UDPglucose → d12dg_CT + 2 H+ + 2 UDP C9H11N2O12P2 in the cytosol. UDP glucosyltransferase diglucosyl, no gene assigned.
- 24 CDPglycerol C12H19N3O13P2 + d12dg_CT → 24 CMP C9H12N3O8P + 24 H+ + lipo4_24_CT in the cytosol. lipoteichoic acid synthesis n24 linked unsubstituted, no gene assigned.
- 24 CDPglycerol C12H19N3O13P2 + d12dg_CT + 24 UDP-N-acetyl-D-glucosamine → 24 CMP C9H12N3O8P + 48 H+ + lipo2_24_CT + 24 UDP C9H11N2O12P2 in the cytosol. lipoteichoic acid synthesis n24 linked N acetylglucosamine substituted, no gene assigned.
- 45 UDP N acetyl D galactosamine C17H25N3O17P2 + 45 UDP-D-glucuronate ⇌ 45 H+ + teich_45_CT + 45 UDP C9H11N2O12P2 + 45 UMP C9H11N2O9P in the cytosol. teichuronic acid n45 unlinked GalNAc GlcA repeated, no gene assigned.
- 24 CDPglycerol C12H19N3O13P2 + d12dg_CT + 24 UDPglucose → 24 CMP C9H12N3O8P + 48 H+ + lipo1_24_CT + 24 UDP C9H11N2O12P2 in the cytosol. lipoteichoic acid synthesis n24 linked glucose substituted, no gene assigned.
- 24 ala-D + 24 ATP C10H12N5O13P3 + 24 CDPglycerol C12H19N3O13P2 + d12dg_CT + 24 H2O → 24 AMP C10H12N5O7P + 24 CMP C9H12N3O8P + 48 H+ + lipo3_24_CT + 24 Diphosphate in the cytosol. lipoteichoic acid synthesis n24 unliked D alanine substituted, no gene assigned.
- 12dgr_CT + UDPglucose → H+ + m12dg_CT + UDP C9H11N2O12P2 in the cytosol. UDP glucosyltransferase monoglucosyl, no gene assigned.
- 12dgr_CT + 3 UDPglucose → 3 H+ + t12dg_CT + 3 UDP C9H11N2O12P2 in the cytosol. UDP glucosyltransferase triglucosyl, no gene assigned.
- 12dgr_CT + ATP C10H12N5O13P3 → 12dag3p_CT + ADP C10H12N5O10P2 + H+ in the cytosol. diacylglycerol kinase (EC 2.7.1.107), no gene assigned.
- 12dag3p_CT + CTP C9H12N3O14P3 + H+ → cdpdag_CT + Diphosphate in the cytosol. phosphatidate cytidylyltransferase (EC 2.7.7.41), no gene assigned.
- cdpdag_CT + Glycerol 3-phosphate → CMP C9H12N3O8P + H+ + pglyp_CT in the cytosol. CDPdiacylglycerolsn glycerol 3 phosphate 3 phosphatidyltransferase (EC 2.7.8.5), no gene assigned.
- H2O + pglyp_CT → pgly_CT + Phosphate in the cytosol. Phosphatidylglycerophosphate phosphohydrolase (EC 3.1.3.27), no gene assigned.
- 2 pgly_CT → cdlp_CT + Glycerol in the cytosol. cardiolipin synthase (EC 2.7.8.-), no gene assigned.
- ATP C10H12N5O13P3 + lys-L + pgly_CT → AMP C10H12N5O7P + H+ + lysylpgly_CT + Diphosphate in the cytosol. lysylphosphatidylglycerol synthesis, no gene assigned.
- cdpdag_CT + ser-L → CMP C9H12N3O8P + H+ + ps_CT in the cytosol. CDPdiacylglycerol serine O phosphatidyltransferase (EC 2.7.8.8), no gene assigned.
- ps_CT → CO2 + psetha_CT in the cytosol. phosphatidylserine decarboxylase (EC 4.1.1.65), no gene assigned.
- 16 H+ + Isobutyryl-CoA + 6 Malonyl CoA C24H33N7O19P3S + 11 Nicotinamide adenine dinucleotide phosphate - reduced → 6 CO2 + 7 Coenzyme A + Fatty acid (Iso-C16:1) + 5 H2O + 11 Nicotinamide adenine dinucleotide phosphate in the cytosol. b ketoacyl synthetase Iso C161 (EC 2.3.1.41), no gene assigned.
- ATP C10H12N5O13P3 + Coenzyme A + Fatty acid (Iso-C16:1) ⇌ AMP C10H12N5O7P + Iso C161 CoA C37H60N7O17P3S1 + Diphosphate in the cytosol. fatty acid CoA ligase Iso C161 (EC 6.2.1.3), no gene assigned.
- 8 H+ + Isobutyryl-CoA + 3 Malonyl CoA C24H33N7O19P3S + 6 Nicotinamide adenine dinucleotide phosphate - reduced → 3 CO2 + 4 Coenzyme A + Decanoate (n-C10:0) + 2 H2O + 6 Nicotinamide adenine dinucleotide phosphate in the cytosol. b ketoacyl synthetase branched(iso) C100 (EC 2.3.1.41), no gene assigned.
- ATP C10H12N5O13P3 + Coenzyme A + Decanoate (n-C10:0) ⇌ AMP C10H12N5O7P + Decanoyl-CoA (n-C10:0CoA) + Diphosphate in the cytosol. fatty acid CoA ligase Iso C100 (EC 6.2.1.3), no gene assigned.
- 17 H+ + Isobutyryl-CoA + 6 Malonyl CoA C24H33N7O19P3S + 12 Nicotinamide adenine dinucleotide phosphate - reduced → 6 CO2 + 7 Coenzyme A + Fatty acid (iso-C16:0) + 5 H2O + 12 Nicotinamide adenine dinucleotide phosphate in the cytosol. b ketoacyl synthetase Iso C160 (EC 2.3.1.41), no gene assigned.
- ATP C10H12N5O13P3 + Coenzyme A + Fatty acid (iso-C16:0) ⇌ AMP C10H12N5O7P + Iso C160 CoA C37H62N7O17P3S1 + Diphosphate in the cytosol. fatty acid CoA ligase Iso C160 (EC 6.2.1.3), no gene assigned.
- 14 H+ + Isobutyryl-CoA + 5 Malonyl CoA C24H33N7O19P3S + 10 Nicotinamide adenine dinucleotide phosphate - reduced → 5 CO2 + 6 Coenzyme A + Fatty acid (Iso-C14:0) + 4 H2O + 10 Nicotinamide adenine dinucleotide phosphate in the cytosol. b ketoacyl synthetase Iso C140 (EC 2.3.1.41), no gene assigned.
- ATP C10H12N5O13P3 + Coenzyme A + Fatty acid (Iso-C14:0) ⇌ AMP C10H12N5O7P + Iso C140 CoA C35H58N7O17P3S1 + Diphosphate in the cytosol. fatty acid CoA ligase Iso C140 (EC 6.2.1.3), no gene assigned.
- (S)-3-Methyl-2-oxopentanoate + Coenzyme A + Nicotinamide adenine dinucleotide → 2-Methylbutanoyl-CoA + CO2 + Nicotinamide adenine dinucleotide - reduced in the cytosol. 2 oxoisovalerate dehydrogenase acylating 3 methyl 2 oxopentanoate (EC 1.2.4.4), no gene assigned.
- 2-Methylbutanoyl-CoA + 14 H+ + 5 Malonyl CoA C24H33N7O19P3S + 10 Nicotinamide adenine dinucleotide phosphate - reduced → 5 CO2 + 6 Coenzyme A + Fatty acid (Anteiso-C15:0) + 4 H2O + 10 Nicotinamide adenine dinucleotide phosphate in the cytosol. b ketoacyl synthetase Anteiso C150 (EC 2.3.1.41), no gene assigned.
- ATP C10H12N5O13P3 + Coenzyme A + Fatty acid (Anteiso-C15:0) ⇌ AMP C10H12N5O7P + Anteiso C150 CoA C36H60N7O17P3S1 + Diphosphate in the cytosol. fatty acid CoA ligase anteiso C150 (EC 6.2.1.3), no gene assigned.
- 2-Methylbutanoyl-CoA + 16 H+ + 6 Malonyl CoA C24H33N7O19P3S + 11 Nicotinamide adenine dinucleotide phosphate - reduced → 6 CO2 + 7 Coenzyme A + Fatty acid (Anteiso-C17:1) + 5 H2O + 11 Nicotinamide adenine dinucleotide phosphate in the cytosol. b ketoacyl synthetase Anteiso C171 (EC 2.3.1.41), no gene assigned.
- ATP C10H12N5O13P3 + Coenzyme A + Fatty acid (Anteiso-C17:1) ⇌ AMP C10H12N5O7P + Anteiso C171 CoA C38H62N7O17P3S1 + Diphosphate in the cytosol. fatty acid CoA ligase anteiso C171 (EC 6.2.1.3), no gene assigned.
- 2-Methylbutanoyl-CoA + 17 H+ + 6 Malonyl CoA C24H33N7O19P3S + 12 Nicotinamide adenine dinucleotide phosphate - reduced → 6 CO2 + 7 Coenzyme A + Fatty acid (Anteiso-C17:0) + 5 H2O + 12 Nicotinamide adenine dinucleotide phosphate in the cytosol. b ketoacyl synthetase Anteiso C170 (EC 2.3.1.41), no gene assigned.
- ATP C10H12N5O13P3 + Coenzyme A + Fatty acid (Anteiso-C17:0) ⇌ AMP C10H12N5O7P + Anteiso C170 CoA C38H64N7O17P3S1 + Diphosphate in the cytosol. fatty acid CoA ligase anteiso C170 (EC 6.2.1.3), no gene assigned.
- 4-Methyl-2-oxopentanoate + Coenzyme A + Nicotinamide adenine dinucleotide ⇌ CO2 + Isovaleryl-CoA + Nicotinamide adenine dinucleotide - reduced in the cytosol. 2 oxoisovalerate dehydrogenase acylating 4 methyl 2 oxopentaoate (EC 1.2.4.4), no gene assigned.
- 16 H+ + Isovaleryl-CoA + 6 Malonyl CoA C24H33N7O19P3S + 11 Nicotinamide adenine dinucleotide phosphate - reduced → 6 CO2 + 7 Coenzyme A + Fatty acid (Iso-C17:1) + 5 H2O + 11 Nicotinamide adenine dinucleotide phosphate in the cytosol. b ketoacyl synthetase Iso C171 (EC 2.3.1.41), no gene assigned.
- ATP C10H12N5O13P3 + Coenzyme A + Fatty acid (Iso-C17:1) ⇌ AMP C10H12N5O7P + Iso C171 CoA C38H62N7O17P3S1 + Diphosphate in the cytosol. fatty acid CoA ligase Iso C171 (EC 6.2.1.3), no gene assigned.
- 14 H+ + Isovaleryl-CoA + 5 Malonyl CoA C24H33N7O19P3S + 10 Nicotinamide adenine dinucleotide phosphate - reduced → 5 CO2 + 6 Coenzyme A + Fatty acid (Iso-C15:0) + 4 H2O + 10 Nicotinamide adenine dinucleotide phosphate in the cytosol. b ketoacyl synthetase Iso C150 (EC 2.3.1.41), no gene assigned.
- ATP C10H12N5O13P3 + Coenzyme A + Fatty acid (Iso-C15:0) ⇌ AMP C10H12N5O7P + Iso C150 CoA C36H60N7O17P3S1 + Diphosphate in the cytosol. fatty acid CoA ligase Iso C150 (EC 6.2.1.3), no gene assigned.
- 11 H+ + Isovaleryl-CoA + 4 Malonyl CoA C24H33N7O19P3S + 8 Nicotinamide adenine dinucleotide phosphate - reduced → 4 CO2 + 5 Coenzyme A + Tridecanoate C13H25O2 + 3 H2O + 8 Nicotinamide adenine dinucleotide phosphate in the cytosol. b ketoacyl synthetase branched(iso) C130 (EC 2.3.1.41), no gene assigned.
- ATP C10H12N5O13P3 + Coenzyme A + Tridecanoate C13H25O2 ⇌ AMP C10H12N5O7P + trdacoa + Diphosphate in the cytosol. fatty acid CoA ligase Iso C130 (EC 6.2.1.3), no gene assigned.
- 17 H+ + Isovaleryl-CoA + 6 Malonyl CoA C24H33N7O19P3S + 12 Nicotinamide adenine dinucleotide phosphate - reduced → 6 CO2 + 7 Coenzyme A + Fatty acid (Iso-C17:0) + 5 H2O + 12 Nicotinamide adenine dinucleotide phosphate in the cytosol. b ketoacyl synthetase Iso C170 (EC 2.3.1.41), no gene assigned.
- ATP C10H12N5O13P3 + Coenzyme A + Fatty acid (Iso-C17:0) ⇌ AMP C10H12N5O7P + Iso C170 CoA C38H64N7O17P3S1 + Diphosphate in the cytosol. fatty acid CoA ligase Iso C170 (EC 6.2.1.3), no gene assigned.
- Chorismate ⇌ Isochorismate in the cytosol. isochorismate synthase (EC 5.4.4.2), no gene assigned.
- 2-Oxoglutarate + H+ + Isochorismate → 2-Succinyl-6-hydroxy-2,4-cyclohexadiene-1-carboxylate + CO2 + Pyruvate in the cytosol. 2 succinyl 6 hydroxy 2 4 cyclohexadiene 1 carboxylate synthase (EC 2.2.1.9, 2.5.1.64, 4.1.1.71), no gene assigned.
- 2-Succinyl-6-hydroxy-2,4-cyclohexadiene-1-carboxylate → H2O + O-Succinylbenzoate in the cytosol. O succinylbenzoate CoA synthase (EC 4.2.1.113), no gene assigned.
- ATP C10H12N5O13P3 + Coenzyme A + O-Succinylbenzoate → AMP C10H12N5O7P + Diphosphate + O-Succinylbenzoyl-CoA in the cytosol. o succinylbenzoate CoA ligase (EC 6.2.1.26), no gene assigned.
- O-Succinylbenzoyl-CoA → Coenzyme A + 1,4-Dihydroxy-2-naphthoate in the cytosol. naphthoate synthase (EC 4.1.3.36), no gene assigned.
- 1,4-Dihydroxy-2-naphthoate + All-trans-Heptaprenyl diphosphate + Nicotinamide adenine dinucleotide → 2 Demethylmenaquinone 7 C45H62O2 + CO2 + Nicotinamide adenine dinucleotide - reduced + Diphosphate in the cytosol. 1 4 dihydroxy 2 naphthoate octaprenyltransferase, no gene assigned.
- 2 Demethylmenaquinone 7 C45H62O2 + S-Adenosyl-L-methionine + Nicotinamide adenine dinucleotide phosphate - reduced → S-Adenosyl-L-homocysteine + Menaquinol 7 C46H66O2 + Nicotinamide adenine dinucleotide phosphate in the cytosol. S adenosylmethione2 demthylmenaquinone methyltransferase menaquinone 7, no gene assigned.
- Dimethylallyl diphosphate + Isopentenyl diphosphate → Geranyl diphosphate + Diphosphate in the cytosol. dimethylallyltranstransferase (EC 2.5.1.1), no gene assigned.
- Geranyl diphosphate + Isopentenyl diphosphate → Farnesyl diphosphate + Diphosphate in the cytosol. geranyltranstransferase (EC 2.5.1.10), no gene assigned.
- Farnesyl diphosphate + Isopentenyl diphosphate → Geranylgeranyl diphosphate C20H33O7P2 + Diphosphate in the cytosol. farnesyltranstransferase (EC 2.5.1.29), no gene assigned.
- Geranylgeranyl diphosphate C20H33O7P2 + Isopentenyl diphosphate → All trans Pentaprenyl diphosphate C25H41O7P2 + Diphosphate in the cytosol. geranylgeranyltranstransferase (EC 2.5.1.81), no gene assigned.
- Isopentenyl diphosphate + All trans Pentaprenyl diphosphate C25H41O7P2 → All trans Hexaprenyl diphosphate C30H49O7P2 + Diphosphate in the cytosol. trans pentaprenyltranstransferase (EC 2.5.1.-), no gene assigned.
- All trans Hexaprenyl diphosphate C30H49O7P2 + Isopentenyl diphosphate → All-trans-Heptaprenyl diphosphate + Diphosphate in the cytosol. trans hexaprenyltranstransferase (EC 2.5.1.-), no gene assigned.
- Acetyl-CoA + ATP C10H12N5O13P3 + Bicarbonate → ADP C10H12N5O10P2 + H+ + Malonyl CoA C24H33N7O19P3S + Phosphate in the cytosol. acetyl CoA carboxylase (EC 6.4.1.2, 6.3.4.14), no gene assigned.
- Acetyl-CoA + 19 H+ + 7 Malonyl CoA C24H33N7O19P3S + 13 Nicotinamide adenine dinucleotide phosphate - reduced → 7 CO2 + 8 Coenzyme A + 6 H2O + Hexadecenoate (n-C16:1) + 13 Nicotinamide adenine dinucleotide phosphate in the cytosol. b ketoacyl synthetase n C161 (EC 2.3.1.41), no gene assigned.
- ATP C10H12N5O13P3 + Coenzyme A + Hexadecenoate (n-C16:1) ⇌ AMP C10H12N5O7P + Hexadecenoyl-CoA (n-C16:1CoA) + Diphosphate in the cytosol. fatty acid CoA ligase hexadecenoate (EC 6.2.1.3), no gene assigned.
- Acetyl-CoA + 17 H+ + 6 Malonyl CoA C24H33N7O19P3S + 12 Nicotinamide adenine dinucleotide phosphate - reduced → 6 CO2 + 7 Coenzyme A + 5 H2O + 12 Nicotinamide adenine dinucleotide phosphate + Tetradecanoate (n-C14:0) in the cytosol. b ketoacyl synthetase n C140 (EC 2.3.1.41), no gene assigned.
- ATP C10H12N5O13P3 + Coenzyme A + Tetradecanoate (n-C14:0) ⇌ AMP C10H12N5O7P + Diphosphate + Tetradecanoyl-CoA (n-C14:0CoA) in the cytosol. fatty acid CoA ligase tetradecanoate (EC 6.2.1.3), no gene assigned.
- Acetyl-CoA + 20 H+ + 7 Malonyl CoA C24H33N7O19P3S + 14 Nicotinamide adenine dinucleotide phosphate - reduced → 7 CO2 + 8 Coenzyme A + 6 H2O + Hexadecanoate (n-C16:0) + 14 Nicotinamide adenine dinucleotide phosphate in the cytosol. b ketoacyl synthetase palmitate n C160 (EC 2.3.1.41), no gene assigned.
- ATP C10H12N5O13P3 + Coenzyme A + Hexadecanoate (n-C16:0) ⇌ AMP C10H12N5O7P + Palmitoyl-CoA (n-C16:0CoA) + Diphosphate in the cytosol. fatty acid CoA ligase hexadecanoate (EC 6.2.1.3), no gene assigned.
- Acetyl-CoA + 16 H+ + 6 Malonyl CoA C24H33N7O19P3S + 11 Nicotinamide adenine dinucleotide phosphate - reduced → 6 CO2 + 7 Coenzyme A + 5 H2O + 11 Nicotinamide adenine dinucleotide phosphate + ttdce in the cytosol. b ketoacyl synthetase n C141 (EC 2.3.1.41), no gene assigned.
- ATP C10H12N5O13P3 + Coenzyme A + ttdce ⇌ AMP C10H12N5O7P + ttdcecoa + Diphosphate in the cytosol. fatty acid CoA ligase tetradecenoate (EC 6.2.1.3), no gene assigned.
- Acetyl-CoA + 22 H+ + 8 Malonyl CoA C24H33N7O19P3S + 15 Nicotinamide adenine dinucleotide phosphate - reduced → 8 CO2 + 9 Coenzyme A + 7 H2O + 15 Nicotinamide adenine dinucleotide phosphate + Octadecenoate (n-C18:1) in the cytosol. b ketoacyl synthetase n C181 (EC 2.3.1.41), no gene assigned.
- ATP C10H12N5O13P3 + Coenzyme A + Octadecenoate (n-C18:1) ⇌ AMP C10H12N5O7P + Octadecenoyl-CoA (n-C18:1CoA) + Diphosphate in the cytosol. fatty acid CoA ligase octadecenoate (EC 6.2.1.3), no gene assigned.
- Acetyl-CoA + 23 H+ + 8 Malonyl CoA C24H33N7O19P3S + 16 Nicotinamide adenine dinucleotide phosphate - reduced → 8 CO2 + 9 Coenzyme A + 7 H2O + 16 Nicotinamide adenine dinucleotide phosphate + Octadecanoate (n-C18:0) in the cytosol. b ketoacyl synthetase n C180 (EC 2.3.1.41), no gene assigned.
- ATP C10H12N5O13P3 + Coenzyme A + Octadecanoate (n-C18:0) ⇌ AMP C10H12N5O7P + Diphosphate + Stearyl CoA n C180CoA C39H66N7O17P3S in the cytosol. fatty acid CoA ligase octadecanoate (EC 6.2.1.3), no gene assigned.
- Formate [cytosol] + H+ [extraorganism] → Formate [extraorganism] + H+ [cytosol]. formatetransportoutviaprotonantiport, no gene assigned.
- UDP-N-acetyl-D-glucosamine → UDP N acetyl D galactosamine C17H25N3O17P2 in the cytosol. UDP N acetylglucosamine 4 epimerase (EC 5.1.3.7), no gene assigned.
- 30 H2O + 30 UDP N acetyl D galactosamine C17H25N3O17P2 + 30 UDPglucose → 60 H+ + tcam_CT + 30 UDP C9H11N2O12P2 + 30 UMP C9H11N2O9P in the cytosol. minor teichoic acid synthesis n30, no gene assigned.
- N-Acetyl-D-muramoyl-L-alanine + H2O → N-Acetyl-D-muramoate + ala-L in the cytosol. N-acetylmuramoyl-L-alanineamidase (EC 3.5.1.28), no gene assigned.
- CTP C9H12N3O14P3 + Glycerol 3-phosphate + H+ → CDPglycerol C12H19N3O13P2 + Diphosphate in the cytosol. glycerol 3 phosphate cytidylyltransferase (EC 2.7.7.39), no gene assigned.
- 45 ala-D + 45 ATP C10H12N5O13P3 + 45 CDPglycerol C12H19N3O13P2 + 45 H2O + UDP-N-acetyl-D-glucosamine + UDP-N-acetyl-D-mannosamine → 45 AMP C10H12N5O7P + 45 CMP C9H12N3O8P + gtca2_45_CT + 91 H+ + 45 Diphosphate + UDP C9H11N2O12P2 + UMP C9H11N2O9P in the cytosol. glycerol teichoic acid n45 unlinked D ala substituted, no gene assigned.
- 45 CDPglycerol C12H19N3O13P2 + H2O + UDP-N-acetyl-D-glucosamine + UDP-N-acetyl-D-mannosamine + 45 UDPglucose → 45 CMP C9H12N3O8P + gtca3_45_CT + 91 H+ + 46 UDP C9H11N2O12P2 + UMP C9H11N2O9P in the cytosol. glycerol teichoic acid n45 unlinked glucose substituted, no gene assigned.
- 45 CDPglycerol C12H19N3O13P2 + UDP-N-acetyl-D-glucosamine + UDP-N-acetyl-D-mannosamine → 45 CMP C9H12N3O8P + gtca1_45_CT + 46 H+ + UDP C9H11N2O12P2 + UMP C9H11N2O9P in the cytosol. glycerol teichoic acid n45 unlinked unsubstituted, no gene assigned.
- UDP-N-acetyl-D-glucosamine + Undecaprenyl-diphospho-N-acetylmuramoyl-L-alanyl-D-glutamyl-meso-2,6-diaminopimeloyl-D-alanyl-D-alanine → H+ + Undecaprenyl-diphospho-N-acetylmuramoyl-(N-acetylglucosamine)-L-ala-D-glu-meso-2,6-diaminopimeloyl-D-ala-D-ala + UDP C9H11N2O12P2 in the cytosol. UDP N acetylglucosamine N acetylmuramyl pentapeptide pyrophosphoryl undecaprenol N acetylglucosamine transferase (EC 2.4.1.227), no gene assigned.
- Undecaprenyl-diphospho-N-acetylmuramoyl-(N-acetylglucosamine)-L-ala-D-glu-meso-2,6-diaminopimeloyl-D-ala-D-ala → H+ + peptido_CT + Undecaprenyl diphosphate in the cytosol. Peptidoglycan subunit synthesis, no gene assigned.
- All trans Decaprenyl diphosphate + Isopentenyl diphosphate → Diphosphate + Undecaprenyl diphosphate in the cytosol. undecaprenyl-diphosphatesynthase (EC 2.5.1.31), no gene assigned.